Reaction: 2-Acyl-sn-glycero-3-phosphocholine (MNXM1108088) + Hepta-acyl lipid A in lipopolysaccharide (MNXM167901) = Hexa-acyl lipid A in lipopolysaccharide (MNXM167903) + a 1-hexadecanoyl-2-acyl-sn-glycero-3-phosphocholine (MNXM727588)
Not balanced or not checked.

The same reaction in each source database:
- KEGG: Palmitoylphosphatidylcholine + Hexa-acyl lipid A in lipopolysaccharide <=> 2-Acyl-sn-glycero-3-phosphocholine + Hepta-acyl lipid A in lipopolysaccharide

Names: 1-palmitoyl-2-acyl-sn-glycero-3-phosphocholine:lipid A in lipopolysaccharide palmitoyltransferase; lipid IVA palmitoyltransferase
EC numbers: 2.3.1.251 (lipid IVA palmitoyltransferase)
Source identifiers: KEGG R11223
MetaNetX MNXR114521
